pentanal + NAD(+) + CoA = pentanoyl-CoA + NADH + H(+)
Rhea reaction RHEA:46008

Left side:
- pentanal: CHEBI:84069; formula C5H10O, charge 0; SMILES CCCCC=O
- NAD(+) [NAD(1−)]: CHEBI:57540; formula C21H26N7O14P2, charge -1; SMILES NC(=O)c1ccc[n+]([C@@H]2O[C@H](COP(=O)([O-])OP(=O)([O-])OC[C@H]3O[C@@H](n4cnc5c(N)ncnc54)[C@H](O)[C@@H]3O)[C@@H](O)[C@H]2O)c1
- CoA [coenzyme A(4−)]: CHEBI:57287; formula C21H32N7O16P3S, charge -4; SMILES CC(C)(COP(=O)([O-])OP(=O)([O-])OC[C@H]1O[C@@H](n2cnc3c(N)ncnc32)[C@H](O)[C@@H]1OP(=O)([O-])[O-])[C@@H](O)C(=O)NCCC(=O)NCCS
Right side:
- pentanoyl-CoA [pentanoyl-CoA(4−)]: CHEBI:57389; formula C26H40N7O17P3S, charge -4; SMILES CCCCC(=O)SCCNC(=O)CCNC(=O)[C@H](O)C(C)(C)COP(=O)([O-])OP(=O)([O-])OC[C@H]1O[C@@H](n2cnc3c(N)ncnc32)[C@H](O)[C@@H]1OP(=O)([O-])[O-]
- NADH [NADH(2−)]: CHEBI:57945; formula C21H27N7O14P2, charge -2; SMILES NC(=O)C1=CN([C@@H]2O[C@H](COP(=O)([O-])OP(=O)([O-])OC[C@H]3O[C@@H](n4cnc5c(N)ncnc54)[C@H](O)[C@@H]3O)[C@@H](O)[C@H]2O)C=CC1
- H(+) [hydron]: CHEBI:15378; formula H, charge 1; SMILES [H+]
Reaction SMILES (left to right): [H]C(=O)CCCC.NC(=O)C1=CC=C[N+]([C@@H]2O[C@H](COP(=O)([O-])OP(=O)([O-])OC[C@H]3O[C@@H](N4C=NC5=C4N=CN=C5N)[C@H](O)[C@@H]3O)[C@@H](O)[C@H]2O)=C1.CC(C)(COP(=O)([O-])OP(=O)([O-])OC[C@H]1O[C@@H](N2C=NC3=C2N=CN=C3N)[C@H](O)[C@@H]1OP(=O)([O-])[O-])[C@@H](O)C(=O)NCCC(=O)NCCS>>CCCCC(=O)SCCNC(=O)CCNC(=O)[C@H](O)C(C)(C)COP(=O)([O-])OP(=O)([O-])OC[C@H]1O[C@@H](N2C=NC3=C2N=CN=C3N)[C@H](O)[C@@H]1OP(=O)([O-])[O-].NC(=O)C1=CN([C@@H]2O[C@H](COP(=O)([O-])OP(=O)([O-])OC[C@H]3O[C@@H](N4C=NC5=C4N=CN=C5N)[C@H](O)[C@@H]3O)[C@@H](O)[C@H]2O)C=CC1.[H+]
Status: approved, chemically balanced.

Literature: PMID:23614353
